References for The 11 or 12 TMS YhfT (YhfT) Family (TC 9.B.118)
============================================================

Rodionov, D.A., A.A. Mironov, and M.S. Gelfand. (2002). Conservation of the biotin regulon and the BirA regulatory signal in Eubacteria and Archaea. Genome Res 12: 1507-1516.